I-kappa-B kinase complex
Homo sapiens, CORUM

The authors conclude that while IKK gamma is a stoichiometric component of the IKK complex, obligatory for NF-kappa B signaling, IKAP is not associated with IKKs and plays no specific role in cytokine-induced NF-kappa B activation (PMID:10893415). Vaccinia virus strain Western Reserve B14 protein interacts with IKKbeta and inhibits NF-kappaB activation catalyzed by the I-kappaB kinase complex (PMID:18266467).

Synonyms: IKK complex; CHUK-IKBKB-IKBKG complex
Functions: inflammatory response; canonical NF-kappaB signal transduction; IkappaB kinase activity; IkappaB kinase complex; modulation by virus of host process; innate immune response; regulation of DNA-binding transcription factor activity; defense response to virus
Cell line: HeLa cells
Purification: anti tag coimmunoprecipitation; molecular sieving
Reference: PMID 10893415

Subunits (3):
- CHUK (component of inhibitor of nuclear factor kappa B kinase complex): Inhibitor of nuclear factor kappa-B kinase subunit alpha
- IKBKB (inhibitor of nuclear factor kappa B kinase subunit beta): Inhibitor of nuclear factor kappa-B kinase subunit beta
- IKBKG (inhibitor of nuclear factor kappa B kinase regulatory subunit gamma): NF-kappa-B essential modulator
